A compound

Properties
Formula: C12H21NO9S2
Exact mass: 387.0658
Mol weight: 387.43

Classification
Phytochemical compounds > Amino acid related compounds > Glucosinolates > Glucosinolates derived from methionine

Name of this compound: Glucobrassicanapin
KEGG compound C08403
Also called: 4-Pentenyl glucosinolate

Cross-references
CAS: 19041-10-2
PubChem: 10599
KNApSAcK: C00001463
NIKKAJI: J390.322B
